DSC1 protein (gene DSC1, UniProt A6QR67, BMDBP02786, locus 24q21-q22)

Organism: Bos taurus
Type: enzyme
General function: Involved in calcium ion binding
Specific function: Component of intercellular desmosome junctions. Involved in the interaction of plaque proteins and intermediate filaments mediating cell-cell adhesion.

Associated metabolites
Calcium